Pathway figure: Sensor-based pathway optimization for improving salicylate production
Paper: Biosensor-guided improvements in salicylate production by recombinant Escherichia coli. Shuai Qian, et al. Microb Cell Fact. 2019;18:18. PMC6350385, F1

Caption: Sensor-based pathway optimization for improving salicylate production. a Synthetic pathway for producing salicylate from glycerol. Six genes highlighted in blue encode the key enzymes involved in salicylate biosynthesis: ppsA encodes PEP synthetase, which converts pyruvate to PEP. tktA encodes a transketolase that increases supply of E4P. DAHP synthase encoded by aroGfbr catalyzes the aldol condensation to generate DAHP. Shikimate kinase encoded by aroL produces chorismate. Isochorismate synthase (encoded by entC) and isochorismate pyruvate lyase (encoded by pchB) enable the synthesis of salicylate form chorismate. b AraC-based salicylate biosensor was used to screen for clones showing enhanced salicylate production
